Relations of Homo sapiens MAS1LP1 in Comparative Toxicogenomics Database, through Pathway Commons

MAS1LP1 is affected by Arsenic [PMID 32525701].